MNXR168188: reaction in the MetaNetX namespace

Reaction: 2-methylpropanoate + 2-oxopent-4-enoate + H(+) = 2-hydroxy-7-methyl-6-oxo-(2E,4E)-octadienoate + H2O
Mass and charge balanced.
Compounds:
- 2-methylpropanoate (MNXM1137660; chebi:48944), C4H7O2, charge -1, SMILES CC(C)C(=O)[O-]
- 2-oxopent-4-enoate (MNXM1364411; chebi:11641), C5H5O3, charge -1, SMILES C=CCC(=O)C(=O)[O-]
- H(+) (MNXM1; mnx:PROTON), H, charge 1, SMILES [H+]
- 2-hydroxy-7-methyl-6-oxo-(2E,4E)-octadienoate (MNXM734555; chebi:79380), C9H11O4, charge -1, SMILES CC(C)C(=O)/C=C\C=C(\O)C(=O)[O-]
- H2O (WATER; mnx:WATER), H2O, charge 0, SMILES [H]O[H]

The same reaction in each source database:
- Rhea 42576: 2-hydroxy-7-methyl-6-oxo-(2E,4E)-octadienoate + H2O = 2-oxopent-4-enoate + 2-methylpropanoate + H(+)
